# (3S)-3-Hydroxyacyl-CoA
KEGG compound C00640
Also called: (S)-3-Hydroxyacyl-CoA

[Properties]
Formula: C24H39N7O18P3SR

[Reactions]
(3S)-3-Hydroxyacyl-CoA + NAD+ <=> 3-Oxoacyl-CoA + NADH + H+ (R01778, EC 1.1.1.211, 1.1.1.35)
(3S)-3-Hydroxyacyl-CoA <=> trans-2,3-Dehydroacyl-CoA + H2O (R02685, EC 4.2.1.17, 4.2.1.74)
(3S)-3-Hydroxyacyl-CoA <=> (3E)-3-Enoyl-CoA + H2O (R07314, EC 4.2.1.17)

[Pathways]
Fatty acid elongation (map00062)

[Modules]
Fatty acid elongation in mitochondria (M00085)

[Comment]
Generic compound in reaction hierarchy

[Cross-references]
PubChem: 3913
